2-oxohexanoate + L-kynurenine = L-2-aminohexanoate + 4-(2-aminophenyl)-2,4-dioxobutanoate
Rhea reaction RHEA:66064

Left side:
- 2-oxohexanoate: CHEBI:35177; formula C6H9O3, charge -1; SMILES CCCCC(=O)C(=O)[O-]
- L-kynurenine [L-kynurenine zwitterion]: CHEBI:57959; formula C10H12N2O3, charge 0; SMILES Nc1ccccc1C(=O)C[C@H]([NH3+])C(=O)[O-]
Right side:
- L-2-aminohexanoate [L-2-aminohexanoic acid zwitterion]: CHEBI:58455; formula C6H13NO2, charge 0; SMILES CCCC[C@H]([NH3+])C(=O)[O-]
- 4-(2-aminophenyl)-2,4-dioxobutanoate: CHEBI:58147; formula C10H8NO4, charge -1; SMILES Nc1ccccc1C(=O)CC(=O)C(=O)[O-]
Reaction SMILES (left to right): CCCCC(=O)C(=O)[O-].NC1=CC=CC=C1C(=O)C[C@H]([NH3+])C(=O)[O-]>>CCCC[C@H]([NH3+])C(=O)[O-].NC1=C(C(=O)CC(=O)C(=O)[O-])C=CC=C1
Status: approved, chemically balanced.
Comment: RHEA:66064 part of RHEA:66060

Literature: PMID:18620547, PMID:15556614
